MNXR174986: ATP phosphohydrolase (lipopolysaccharide-exporting)

Reaction: H(+) (MNXM1) [side 1] + ADP (MNXM40333) [side 1] + Lipopolysaccharides (MNXM738754) [side 2] + phosphate (MNXM9) [side 1] = ATP (MNXM3) [side 1] + Lipopolysaccharides (MNXM738754) [side 1] + H2O (WATER) [side 1]
Mass and charge balanced. Transport between compartments.
Compounds:
- H(+) (MNXM1; mnx:PROTON), H, charge 1, SMILES [H+]
- ADP (MNXM40333; chebi:456216), C10H12N5O10P2, charge -3, SMILES NC1=NC=NC2=C1N=CN2[C@@H]1O[C@H](COP(=O)([O-])OP(=O)([O-])[O-])[C@@H](O)[C@H]1O
- Lipopolysaccharides (MNXM738754; seedM:cpd27415), C162H281N2O89P4*, charge -10, SMILES [*]O[C@H]1[C@H](O)[C@@H](O)[C@@H](O[C@H]2[C@@H](O[C@@H]3[C@@H](O)[C@@H](O[C@@H]4[C@H](O)[C@H](O[C@@H]5[C@H](O)[C@@H](O[C@H]6[C@@H]([C@H](O)CO)O[C@@](OC[C@H]7O[C@@H](OC[C@H]8O[C@H](OP(=O)([O-])[O-])[C@H](NC(=O)C[C@H](O)CCCCCCCCCCC)[C@@H](OC(=O)C[C@H](O)CCCCCCCCCCC)[C@@H]8O)[C@H](NC(=O)C[C@@H](CCCCCCCCCCC)OC(=O)CCCCCCCCCCC)[C@@H](OC(=O)C[C@@H](CCCCCCCCCCC)OC(=O)CCCCCCCCCCCCC)[C@@H]7OP(=O)([O-])[O-])(C(=O)[O-])C[C@H]6O[C@]6(C(=O)[O-])C[C@@H](O)[C@@H](O)[C@@H]([C@H](O)CO)O6)O[C@H]([C@@H](O)CO)[C@H]5OP(=O)([O-])[O-])O[C@H]([C@H](O)CO[C@H]5O[C@H]([C@@H](O)CO)[C@@H](O)[C@H](O)[C@@H]5O)[C@H]4OP(=O)([O-])[O-])O[C@H](CO[C@H]4O[C@H](CO)[C@H](O)[C@H](O)[C@H]4O)[C@H]3O)O[C@H](CO)[C@@H](O)[C@@H]2O)O[C@@H]1CO[C@H]1OC([C@@H](O)CO)[C@@H](O)[C@H](O)[C@@H]1O
- phosphate (MNXM9; chebi:43474), HO4P, charge -2, SMILES [H]OP(=O)([O-])[O-]
- ATP (MNXM3; chebi:30616), C10H12N5O13P3, charge -4, SMILES NC1=NC=NC2=C1N=CN2[C@@H]1O[C@H](COP(=O)([O-])OP(=O)([O-])OP(=O)([O-])[O-])[C@@H](O)[C@H]1O
- H2O (WATER; mnx:WATER), H2O, charge 0, SMILES [H]O[H]
EC numbers: 3.6.3.39 (Transferred entry: 7.5.2.5); 7.5.2.f

The same reaction in each source database:
- ModelSEED rxn18680 (ATP phosphohydrolase (lipopolysaccharide-exporting); 3.6.3.39-RXN.cp; lipopolysaccharide-transporting ATPase): H2O [inside] + ATP [inside] + Lipopolysaccharides [inside] = ADP [inside] + Phosphate [inside] + H+ [inside] + Lipopolysaccharides [outside]
